Reaction: (9Z)-octadecenoate + 1-Acyl-sn-glycero-3-phosphoethanolamine (18:1(11Z)) = PE(18:1(11Z)/18:1(9Z)) + H2O
Not balanced or not checked.

The same reaction in each source database:
- BiGG: H+ + 1-Acyl-sn-glycero-3-phosphoethanolamine (18:1(11Z)) + Octadecenoate (18:1(9Z)) = H2O H2O + Phosphatidylethanolamine (18:1(11Z)/18:1(9Z))
- ModelSEED: H2O + phosphatidylethanolamine (18:1(11Z)/18:1(9Z)) = H+ + 1-Acyl-sn-glycero-3-phosphoethanolamine (18:1(11Z)) + octadecenoate (18:1(9Z))

Names: Phospholipase A2 (18:1(11Z)/18:1(9Z)); phospholipase A2 (18:1(11Z)/18:1(9Z)); R_PLPSA218111Z1819Z

Source identifiers: BiGG PLPSA218111Z1819Z, ModelSEED rxn35187
MetaNetX MNXR103016
